# BirA regulon

Organism: Psychromonas ingrahamii 37
Source: RegPrecise 3
Regulator type: Transcription factor
Regulation mode: repressor
Size: 5 genes in 2 operons
Method: comparative genomics reconstruction; positions are relative to the first gene's start codon

Regulated operons:
- bioA. Site: CTGTCAACT-(14)-TCTTTACAT at -52 (score 7.1). Genes: bioA (Ping_1925): Adenosylmethionine-8-amino-7-oxononanoate aminotransferase (EC 2.6.1.62).
- bioB-bioF-bioC-bioD. Site: ATGTAAAGA-(14)-AGTTGACAG at -249 (score 7.1). Genes: bioB (Ping_1924): Biotin synthase (EC 2.8.1.6); bioF (Ping_1923): 8-amino-7-oxononanoate synthase (EC 2.3.1.47); bioC (Ping_1922): Biotin synthesis protein bioC; bioD (Ping_1921): Dethiobiotin synthetase (EC 6.3.3.3).

Biological process: Biotin biosynthesis
Effector: Biotin
Regulator family: BirA
Regulator locus tag: Ping_0219
Regulog: BirA - Psychromonadaceae/Aeromonadales
